Organism: Homo sapiens
Source: miRTarBase
Content: experimentally tested microRNA to target interactions; genes are those of the organism named

Weak evidence from HITS-CLIP, PMID 19536157 (4):
SDK2, SLFN12, HSD11B1L, SH3PXD2A

Weak evidence from HITS-CLIP, PMID 23313552 (4):
MINK1, SCAMP3, ALPI, MEAF6

Weak evidence from HITS-CLIP, PMID 23824327 (12):
- ACOX1 (acyl-CoA oxidase 1)
- ARPC1B (actin related protein 2/3 complex subunit 1B)
- ATL3 (atlastin GTPase 3)
- CLPB (ClpB family mitochondrial disaggregase)
- CNBP (CCHC-type zinc finger nucleic acid binding protein)
- FAM151B (family with sequence similarity 151 member B)
- NMNAT2 (nicotinamide nucleotide adenylyltransferase 2)
- P3H2 (prolyl 3-hydroxylase 2)
- PCDHB2 (protocadherin beta 2)
- PHF7 (PHD finger protein 7)
- POMGNT1 (protein O-linked mannose N-acetylglucosaminyltransferase 1 (beta 1,2-))
- TRMT9B (tRNA methyltransferase 9B (putative))

Weak evidence from HITS-CLIP, PMID 24906430 (3):
- EP300 (EP300 lysine acetyltransferase)
- PYGO1 (pygopus family PHD finger 1)
- ERBB2 (erb-b2 receptor tyrosine kinase 2)

Weak evidence from HITS-CLIP, PMID 27418678 (1):
TENT4B

Weak evidence from PAR-CLIP, PMID 20371350 (7):
CCDC71L CERS1 COL1A2 CRMP1 KDM6B PRELP RPP25

Weak evidence from PAR-CLIP, PMID 21572407 (2):
- RBFOX2 (RNA binding fox-1 homolog 2)
- TNRC18P2 (trinucleotide repeat containing 18 pseudogene 2)

Weak evidence from PAR-CLIP, PMID 22012620 (1):
HOXA13

Weak evidence from PAR-CLIP, PMID 22100165 (2):
HOXD9, WNT9B

Weak evidence from PAR-CLIP, PMID 23446348 (4):
BAG5, DIRAS2, KHSRP, ZFP30

Weak evidence from PAR-CLIP, PMID 23592263 (44):
TMEM50A, KBTBD3, FOSL1, RHOXF2B, SERBP1, FN3K, MYL12A, BCL3, ACTB, ZNF385A, SETD1B, STEAP3, NACC1, QSOX2, RCE1, RREB1, SLC4A2, METTL6, PRRC2B, USP22, BCL7A, SLC35H1, LRP3, UBALD1, BCAM,
GFER, KLHL28, CSTF2, SYT7, WWP2, MTHFD2, IGF1R, PLEC, MGAT5B, MEF2D, PRX, CCDC6, CITED4, AGO2, PGPEP1, CAVIN1, SPATA6, PISD, MEN1

Weak evidence from PAR-CLIP, PMID 24398324 (4):
CCDC50 CREB3L2 NRBP1 SLC10A7

Weak evidence from PAR-CLIP, PMID 26701625 (29):
ARHGDIA ARL4C ASB16 CD276 CDKN1A CELF1 CHAC1 CLU CNOT12 CPSF7 DCXR DGCR8 EIF4G1 FBRS GDI1 MAP1S MIDN PHLDA3 PTPN6 RBM28 REXO1 RUSF1 SECISBP2L SMTN TFAP4
TGFBR3L TMEM51 USP12 ZBTB46

Weak evidence from PAR-CLIP, PMID 27292025 (7):
- EIF4H (eukaryotic translation initiation factor 4H)
- ERCC1 (ERCC excision repair 1, endonuclease non-catalytic subunit)
- GSTO1 (glutathione S-transferase omega 1)
- NEURL1 (neuralized E3 ubiquitin protein ligase 1)
- OSTM1 (osteoclastogenesis associated transmembrane protein 1)
- SPCS3 (signal peptidase complex subunit 3)
- TRIP13 (thyroid hormone receptor interactor 13)

microRNA: hsa-miR-7109-5p
